eif4enif1 (ZFIN:ZDB-GENE-050320-113)
Organism: Danio rerio
Type: Gene Ontology causal activity model

Annotated activities:
- eif4enif1 has protein binding; input zar1 [PMID 27913641]